# UDP-2,3-diacylglucosamine hydrolase
KEGG ortholog K09949
Symbol: lpxI
EC: 3.6.1.54

## Reactions catalysed
- UDP-2,3-bis(3-hydroxytetradecanoyl)glucosamine + H2O <=> UMP + Lipid X (R04549)

## Pathways
- Lipopolysaccharide biosynthesis (map00540)
- Metabolic pathways (map01100)

## Modules
- KDO2-lipid A biosynthesis, Raetz pathway, LpxL-LpxM type (M00060)
- KDO2-lipid A biosynthesis, Raetz pathway, non-LpxL-LpxM type (M00866)

## Functional classification
- KEGG Orthology (KO) > Brite Hierarchies > Protein families: metabolism > Lipopolysaccharide biosynthesis proteins
- Enzymes > 3. Hydrolases > 3.6  Acting on acid anhydrides > 3.6.1  In phosphorus-containing anhydrides > 3.6.1.54  UDP-2,3-diacylglucosamine diphosphatase
- Lipopolysaccharide biosynthesis proteins > Lipid A

## Cross-references
- COG: COG3494
- GO: 0008758

## References
- Metzger LE 4th and Raetz CR. An alternative route for UDP-diacylglucosamine hydrolysis in bacterial lipid A biosynthesis. Biochemistry 49:6715-26 (2010) doi:10.1021/bi1008744
